Organisms with evidence: Agromyces mediolanus, Bacteroides eggerthii, Bacteroides fragilis, Bacteroides ovatus, Bacteroides thetaiotaomicron, Bacteroides vulgatus, Leifsonia aquatica, Microbacterium barkeri, Microbacterium imperiale, Microbacterium lacticum, Microbacterium liquefaciens, Microbacterium saperdae, Microbacterium testaceum, Prevotella brevis, Prevotella intermedia, Prevotella oralis, Prevotella ruminicola
Source: MetaCyc

Reactions in order:
1. (2E,6E)-farnesyl diphosphate + 8 isopentenyl diphosphate => all-trans-undecaprenyl diphosphate + 8 diphosphate (EC 2.5.1.M1)
   enzyme: Trans-decaprenyltranstransferase, gene not recorded

Pathway name: all trans undecaprenyl diphosphate biosynthesis

Identifier: PWY-5816
Pathway class: All-trans Polyprenyl Diphosphate Biosynthesis
Expected taxonomic range: Eukaryota; Bacteria
References: PMID 7022156, 11583838

Summary:
In this pathway multiple units of isopentenyl diphosphate (IPP) undergo a series of polymerizations to form a polyisoprenoid chain of 11 prenyl units in trans form. This product should not be confused with di-trans,octa-cis-undecaprenyl diphosphate, which serves an entirely different role in the cell, and whose biosynthesis is described in di-trans,poly-cis-undecaprenyl phosphate biosynthesis.

The sequential addition of isoprenyl units to (2E,6E)-farnesyl diphosphate is performed by polyprenyl diphosphate synthase enzymes such as the Escherichia coli enzyme octaprenyl diphosphate synthase.

Additional isoprenoid units are added to a maximal length that is determined by the specific enzyme. Most organisms generate polyprenyl chains of predominantly one length. Once completed, the polyprenyl chain is incorporated into other molecules, such as quinones. The enzyme that attaches the polyprenyl chain to the quinone precursor molecule does not have a preference towards a particular length. Thus, the length of the polyprenyl chain in the mature quinone molecule is determined by the predominant polyprenyl diphosphate synthase enzyme of the organism.

In most organisms there is one type of a predominant quinone, with a specific polyprenyl chain length. However, most organisms also have minor amounts of quinones with a different polyprenyl chain length. For a review detailing the polyprenyl chain length in different bacteria, see [PMID 7022156].
